CCS: innate immunity interactions
Curated in InnateDB. Organism: Homo sapiens.

IL7R interacts with CCS (physical association). anti bait coimmunoprecipitation, CD4-positive helper T cell, PMID 20167604